MNXR116853: hypoxia-inducible factor-asparagine dioxygenase

Reaction: 2-oxoglutarate (MNXM1368744) + O2 (MNXM735438) + L-asparagine residue (MNXM7711) = CO2 (MNXM13) + succinate (MNXM25) + (3S)-3-hydroxy-L-asparagine residue (MNXM742161)
Mass and charge balanced.
Compounds:
- 2-oxoglutarate (MNXM1368744; chebi:16810), C5H4O5, charge -2, SMILES O=C([O-])CCC(=O)C(=O)[O-]
- O2 (MNXM735438; chebi:15379), O2, charge 0, SMILES O=O
- L-asparagine residue (MNXM7711; chebi:50347), C4H6N2O2*2, charge 0, SMILES [*]N[C@@H](CC(N)=O)C([*])=O
- CO2 (MNXM13; chebi:16526), CO2, charge 0, SMILES O=C=O
- succinate (MNXM25; chebi:30031), C4H4O4, charge -2, SMILES O=C([O-])CCC(=O)[O-]
- (3S)-3-hydroxy-L-asparagine residue (MNXM742161; chebi:138107), C4H6N2O3*2, charge 0, SMILES [*]N[C@H](C([*])=O)[C@H](O)C(N)=O
EC numbers: 1.14.11.30 (hypoxia-inducible factor-asparagine dioxygenase)

The same reaction in each source database:
- MetaCyc RXN-11321: a [hypoxia inducible factor (HIF) alpha subunit]-L-asparagine + 2-oxoglutarate + dioxygen => a [hypoxia inducible factor (HIF) alpha subunit]-(3S)-hydroxy-L-asparagine + succinate + CO2
